MNXR123614: 6-O-cis-methoxy-mycolyl-trehalose O-mycolyltransferase

Reaction: 6-O-cis-methoxy-mycolyl-trehalose 6-phosphate (MNXM10381) + D-mannopyranosyl-1-phosphoheptaprenol (MNXM3574) = 6-O-cis-methoxy-mycolyl-beta-D-mannopyranosyl-1-phosphoheptaprenol (MNXM10382) + alpha,alpha-trehalose 6-phosphate (MNXM448)
Mass and charge balanced.
Compounds:
- 6-O-cis-methoxy-mycolyl-trehalose 6-phosphate (MNXM10381; metacycM:CPD1G-771), C97H187O17P, charge -2, SMILES CCCCCCCCCCCCCCCCCCCCCCCCC(C(=O)OC[C@H]1O[C@H](O[C@H]2O[C@H](COP(=O)([O-])[O-])[C@@H](O)[C@H](O)[C@H]2O)[C@H](O)[C@@H](O)[C@@H]1O)[C@H](O)CCCCCCCCCCCCCCCCCC1CC1CCCCCCCCCCCCCCCCC(OC)C(C)CCCCCCCCCCCCCCCCCC
- D-mannopyranosyl-1-phosphoheptaprenol (MNXM3574; metacycM:CPD1G-69), C41H68O9P, charge -1, SMILES CC(C)=CCC/C(C)=C/CC/C(C)=C/CC/C(C)=C/CC/C(C)=C/CC/C(C)=C/CC/C(C)=C/COP(=O)([O-])O[C@H]1O[C@H](CO)[C@@H](O)[C@H](O)[C@@H]1O
- 6-O-cis-methoxy-mycolyl-beta-D-mannopyranosyl-1-phosphoheptaprenol (MNXM10382; metacycM:CPD1G-105), C126H234O12P, charge -1, SMILES CCCCCCCCCCCCCCCCCCCCCCCCC(C(=O)OC[C@H]1O[C@H](OP(=O)([O-])OC/C=C(\C)CC/C=C(\C)CC/C=C(\C)CC/C=C(\C)CC/C=C(\C)CC/C=C(\C)CCC=C(C)C)[C@@H](O)[C@@H](O)[C@@H]1O)[C@H](O)CCCCCCCCCCCCCCCCCC1CC1CCCCCCCCCCCCCCCCC(OC)C(C)CCCCCCCCCCCCCCCCCC
- alpha,alpha-trehalose 6-phosphate (MNXM448; chebi:58429), C12H21O14P, charge -2, SMILES O=P([O-])([O-])OC[C@H]1O[C@H](O[C@H]2O[C@H](CO)[C@@H](O)[C@H](O)[C@H]2O)[C@H](O)[C@@H](O)[C@@H]1O

The same reaction in each source database:
- MetaCyc RXN1G-808 (6-O-cis-methoxy-mycolyl-trehalose O-mycolyltransferase): 6-O-cis-methoxy-mycolyl-beta-D-mannopyranosyl-1-phosphoheptaprenol + alpha,alpha-trehalose 6-phosphate => 6-O-cis-methoxy-mycolyl-trehalose 6-phosphate + D-mannopyranosyl-1-phosphoheptaprenol
- ModelSEED rxn26700 (6-O-cis-methoxy-mycolyl-trehalose O-mycolyltransferase; RXN1G-808.c): Trehalose 6-phosphate + 6-O-cis-methoxy-mycolyl-beta-D-mannopyranosyl-1-phosphoheptaprenol = D-mannopyranosyl-1-phosphoheptaprenol + 6-O-cis-methoxy-mycolyl-trehalose-6-phosphate
